CTP biosynthesis via de novo pathway in Ehrlichia ruminantium (strain Welgevonden)

Class: Pyrimidine metabolism

Sub-pathway: UDP from UMP (UMPK route)
Step 1 of 1: Uridylate kinase, gene pyrH (Erum7240), UniProt Q5HAF8, EC 2.7.4.22
  UMP + ATP = UDP + ADP [RHEA:24400]
  Regulation: Allosterically activated by GTP. Inhibited by UTP.
  Location: Cytoplasm
  Evidence for the pathway: by sequence model

Sub-pathway: CTP from UDP
Step 2 of 2: CTP synthase, gene pyrG (Erum1160), UniProt Q5HC60, EC 6.3.4.2
  UTP + L-glutamine + ATP + H2O = CTP + L-glutamate + ADP + phosphate + 2 H(+) [RHEA:26426]
  L-glutamine + H2O = L-glutamate + NH4(+) [RHEA:15889]
  UTP + NH4(+) + ATP = CTP + ADP + phosphate + 2 H(+) [RHEA:16597]
  Regulation: Allosterically activated by GTP, when glutamine is the substrate; GTP has no effect on the reaction when ammonia is the substrate. The allosteric effector GTP functions by stabilizing the protein conformation that binds the tetrahedral intermediate(s) formed during glutamine hydrolysis. Inhibited by the product CTP, via allosteric rather than competitive inhibition.
  Evidence for the pathway: by sequence model
